Organism: Streptococcus thermophilus (strain ATCC BAA-491 / LMD-9)

Member: Elongation factor P, gene efp (STER_1715), UniProt Q03IW4
  Location: Cytoplasm
  Function: Involved in peptide bond synthesis. Stimulates efficient translation and peptide-bond synthesis on native or reconstituted 70S ribosomes in vitro. Probably functions indirectly by altering the affinity of the ribosome for aminoacyl-tRNA, thus increasing their reactivity as acceptors for peptidyl transferase.
  Evidence for the pathway: by sequence model

Pathway: polypeptide chain elongation (protein biosynthesis) in Streptococcus thermophilus (strain ATCC BAA-491 / LMD-9).
